Compound: 4-Methoxyglucobrassicin
KEGG compound C08423
Also called: 4-Methoxy-3-indolylmethyl glucosinolate

## Properties
  Formula: C17H22N2O10S2
  Exact mass: 478.0716
  Mol weight: 478.50

## Pathways
  Glucosinolate biosynthesis (map00966)

## Classification
  Glycosides > S-glycosides

## Cross-references
  CAS: 83327-21-3
  PubChem: 10618
  KNApSAcK: C00000128
  NIKKAJI: J398.250E
